sufC to sufB operon
Bacillus subtilis 168, SubtiWiki

Genes in order:
1. sufC (BSU_32710): ABC transporter (ATP-binding protein)
2. sufD (BSU_32700): FeS scaffold
3. sufS (BSU_32690): cysteine desulfurase
4. sufU (BSU_32680): sulfur shuttle protein
5. sufB (BSU_32670): FeS scaffold

Sigma factor: sigA
